Osteocalcin (bglap) hormone produced by osteoblasts binds Gprc6a receptor and regulates testosterone biosynthesis and male fertility (Mouse).
Organism: Mus musculus
Type: Gene Ontology causal activity model

Steps, upstream to downstream:
1. gamma-glutamyl carboxylase activity, enabled by Ggcx [PMID 25264202]
   input: Bglap [PMID 25264202]
   part of: negative regulation of testosterone biosynthetic process [PMID 25264202]
   directly negatively regulates (-) step 2 (Bglap hormone activity)

2. hormone activity, enabled by Bglap [PMID 21333348]
   occurs in: extracellular region [PMID 20655470]
   part of: regulation of testosterone biosynthetic process [PMID 21333348]
   provides input for step 3 (Gprc6a G protein-coupled receptor activity) [PMID 21333348]

3. G protein-coupled receptor activity, enabled by Gprc6a [PMID 21333348]
   occurs in: plasma membrane [PMID 15816861]
   part of: regulation of testosterone biosynthetic process [PMID 21333348]
   indirectly positively regulates (+) step 4 (Creb1 DNA-binding transcription factor activity, RNA polymerase II-specific) [PMID 21333348]

4. DNA-binding transcription factor activity, RNA polymerase II-specific, enabled by Creb1 [GO_REF:0000033]
   occurs in: nucleus [PMID 21728997]
   part of: regulation of testosterone biosynthetic process [PMID 21333348]

Gene products: Bglap, Creb1, Ggcx, Gprc6a